Axis elongation involved in somitogenesis enabled by sall1a and sall4 Drer
Organism: Danio rerio
Type: Gene Ontology causal activity model
Gene products: sall1a, sall4

Activities:
1. activity of sall1a [genetic interaction: PMID 40482694]
   is causally upstream of or within axis elongation involved in somitogenesis [genetic interaction: PMID 40482694]

2. activity of sall4 [genetic interaction: PMID 40482694]
   is causally upstream of or within axis elongation involved in somitogenesis [genetic interaction: PMID 40482694]